Relations of Homo sapiens ST6GAL1 in KEGG, through Pathway Commons
The pairs below are inferred automatically from reactions and complexes. Any citations are for those, not for the pair itself.

ST6GAL1 catalyses a step that follows the step catalysed by ADPRM; ENTPD3.